PNPLA2 (patatin-like phospholipase domain containing 2)
Signalling relations curated in SPIKE. Organism: Homo sapiens.

Interacts with: MARK3 (IP) [PMID 16169070]; PHYHIP (IP) [PMID 16169070]; SMAD9 (IP) [PMID 15231748, 16189514]